L-arginine degradation via ADI pathway in Mycoplasma capricolum subsp. capricolum (strain California kid / ATCC 27343 / NCTC 10154)

Class: Amino-acid degradation

Sub-pathway: carbamoyl phosphate from L-arginine
Step 1 of 2: Arginine deiminase, gene arcA (MCAP_0089), UniProt Q2ST29, EC 3.5.3.6
  L-arginine + H2O = L-citrulline + NH4(+) [RHEA:19597]
  Location: Cytoplasm
  Evidence for the pathway: by sequence model
